Vmn1r44 (MGI:MGI:2148517)
Organism: Mus musculus
Type: Gene Ontology causal activity model

Annotated activities:
- Vmn1r44 acts causally upstream of or within sensory perception of chemical stimulus [author statement supported by traceable reference: PMID 11116090]
- Vmn1r44 has signaling receptor activity [sequence similarity: PMID 11116090]